Pathway figure: Some like it hot: Candida activation of inflammasomes
Paper: Some like it hot: Candida activation of inflammasomes. Giorgio Camilli, et al. PLoS Pathog. 2020 Oct;16(10):e1008975. PMC7595283, F1
Text mining of the figure suggests these Homo sapiens genes: EGFR, NLRP3, NLRC4, IL1B, SYK, CARD9

Caption: (A) NLRP3 and NLRC4 inflammasome activation in epithelial and myeloid cells and the release of IL-1β and IL-18 during oral and systemic candidiasis are instrumental components of the inflammatory response, ultimately orchestrating both innate and adaptive immunity to eliminate the fungus. (B) During VVC, hyphae- and hypha-associated virulence factors induce a powerful NLRP3 inflammasome and inflammatory response that drives the recruitment of large numbers of neutrophils to the site of inflammation. Host genetic variations in inflammasome and other pathways likely influence VVC susceptibility and hyperreactivity to the fungus. An imbalance of NLRP3 inflammasome activation and its IL-22/NLRC4/IL-1Ra negative feedback pathway also contributes to hyperinflammation and disease pathogenesis. (C) A combination of environmental (e.g., diet, antibiotics, and antifungals) and host genetic factors can promote dysbiosis and loss of intestinal immune homeostasis. Impaired mucosal barrier function and dysregulated antimicrobial immune responses result in uncontrolled chronic inflammation. In the genetically susceptible host, impaired inflammasome-mediated anti-Candida responses contribute to intestinal inflammation and IBD pathogenesis. CARD-9, caspase recruitment domain-containing protein 9; CLRs, C-type lectin receptors; EGFR, epidermal growth factor receptor; IBD, inflammatory bowel disease; IFN-γ, interferon gamma; IL, interleukin; IL-1Ra, IL-1 receptor antagonist; NLRC4, NOD-like receptor family CARD domain-containing protein 4; NLRP3, NOD-like receptor family pyrin domain-containing 3; PRRs, pattern recognition receptors; Saps, secreted aspartyl proteinases; Syk, spleen tyrosine kinase; Th, T-helper; VVC, vulvovaginal candidiasis.
